Compound: 3-Hydroxystachydrine
KEGG compound C10151

Properties
* Formula: C7H13NO3
* Exact mass: 159.0895
* Mol weight: 159.18

Classification
* Phytochemical compounds > Alkaloids > Alkaloids derived from ornithine > Pyrrolidine alkaloids

Cross-references
* CAS: 51795-35-8
* PubChem: 12337
* ChEBI: 1556 231255
* KNApSAcK: C00002045
* J-GLOBAL: J2.051.032C
